18-hydroxynorfluorocurarine reductase
Rhea reaction RHEA:80903

Enzyme classification: EC 1.5.1.57, 18-hydroxynorfluorocurarine reductase
Equation: (19E)-cur-19-en-17-al + NADP(+) = norfluorocurarine + NADPH + H(+)
Participants:
- (19E)-cur-19-en-17-al [(19E)-cur-19-en-17-al(1+)]: CHEBI:231653; formula C19H23N2O, charge 1; SMILES C/C=C1/C[NH+]2CC[C@]34c5ccccc5N[C@H]3[C@H](C=O)[C@H]1C[C@H]24
- NADP(+) [NADP(3−)]: CHEBI:58349; formula C21H25N7O17P3, charge -3; SMILES NC(=O)c1ccc[n+]([C@@H]2O[C@H](COP(=O)([O-])OP(=O)([O-])OC[C@H]3O[C@@H](n4cnc5c(N)ncnc54)[C@H](OP(=O)([O-])[O-])[C@@H]3O)[C@@H](O)[C@H]2O)c1
- norfluorocurarine: CHEBI:231650; formula C19H21N2O, charge 1; SMILES C/C=C1/C[NH+]2CC[C@]34C(=C(C=O)[C@H]1C[C@H]23)Nc1ccccc14
- NADPH [NADPH(4−)]: CHEBI:57783; formula C21H26N7O17P3, charge -4; SMILES NC(=O)C1=CN([C@@H]2O[C@H](COP(=O)([O-])OP(=O)([O-])OC[C@H]3O[C@@H](n4cnc5c(N)ncnc54)[C@H](OP(=O)([O-])[O-])[C@@H]3O)[C@@H](O)[C@H]2O)C=CC1
- H(+) [hydron]: CHEBI:15378; formula H, charge 1; SMILES [H+]
Reaction SMILES (left to right): [H][C@]1(C=O)[C@]2([H])NC3=CC=CC=C3[C@@]23CC[NH+]2C/C(=C/C)[C@]1([H])C[C@H]23.NC(=O)C1=CC=C[N+]([C@@H]2O[C@H](COP(=O)([O-])OP(=O)([O-])OC[C@H]3O[C@@H](N4C=NC5=C4N=CN=C5N)[C@H](OP(=O)([O-])[O-])[C@@H]3O)[C@@H](O)[C@H]2O)=C1>>[H][C@@]12C[C@@H]3[NH+](CC[C@@]34C3=CC=CC=C3N/C4=C/1C=O)C/C2=C/C.NC(=O)C1=CN([C@@H]2O[C@H](COP(=O)([O-])OP(=O)([O-])OC[C@H]3O[C@@H](N4C=NC5=C4N=CN=C5N)[C@H](OP(=O)([O-])[O-])[C@@H]3O)[C@@H](O)[C@H]2O)C=CC1.[H+]
Status: approved, chemically balanced.
Cross-references: MetaCyc RXN-24564

Enzymes curated in Swiss-Prot (2 proteins, 2 organisms):
- Strychnos nux-vomica (Poison nut) (Strychnine tree): WS, 18-hydroxynorfluorocurarine reductase (P0DO83; physiological direction right-to-left; experimental; PMID:35794473)
- Strychnos sp: WS, 18-hydroxynorfluorocurarine reductase (P0DXF9; physiological direction right-to-left; experimental; PMID:35794473)

Literature: PMID:35794473
